Organism: Bos taurus
Type: enzyme
General function: Involved in transcription regulator activity
Specific function: Transcriptional regulator (lacking a basic DNA binding domain) which negatively regulates the basic helix-loop-helix (bHLH) transcription factors by forming heterodimers and inhibiting their DNA binding and transcriptional activity. Implicated in regulating a variety of cellular processes, including cellular growth, senescence, differentiation, apoptosis, angiogenesis, and neoplastic transformation. Involved in myogenesis by inhibiting skeletal muscle and cardiac myocyte differentiation and promoting muscle precursor cells proliferation. Inhibits the binding of E2A-containing protein complexes to muscle creatine kinase E-box enhancer. Regulates the circadian clock by repressing the transcriptional activator activity of the CLOCK-ARNTL/BMAL1 heterodimer (By similarity).

Associated metabolites:
Creatine

Protein: DNA-binding protein inhibitor ID-3 (gene ID3, UniProt Q5E981, BMDBP01895)